EC 1.17.98.4: formate dehydrogenase (hydrogenase) (BRENDA) (part 2 of 2)

Protein in Archaeoglobus profundus DSM 5631: studied in [Vornolt 1995]

Protein in Methanothermococcus thermolithotrophicus HF: studied in [Sparling 1990]

References:
[Vornolt 1995] Vornolt, J.; Kunow, J.; Stetter, K.; Thauer, R. Enzymes and coenzymes of the carbon monoxide dehydrogenase pathway for autotrophic CO2 fixation in Archaeoglobus lithotrophicus and the lack of carbon monoxide dehydrogenase in the heterotrophic A. profundus (1995), Arch. Microbiol., 163, 112-118.
[Sparling 1990] Sparling, R.; Daniels, L. Regulation of formate dehydrogenase activity in Methanococcus thermolithotrophicus (1990), J. Bacteriol., 172, 1464-1469.